MNXR191258: indole-3-acetyl-beta-1-D-glucoside:myo-inositol indoleacetyltransferase

Reaction: myo-inositol (MNXM1105941) + 1-O-(indol-3-ylacetyl)-beta-D-glucose (MNXM1879) = Indole-3-acetyl-myo-inositol (MNXM1106759) + D-glucose (MNXM1364061)
Mass and charge balanced.
Compounds:
- myo-inositol (MNXM1105941; chebi:17268), C6H12O6, charge 0, SMILES O[C@H]1[C@H](O)[C@@H](O)[C@H](O)[C@@H](O)[C@H]1O
- 1-O-(indol-3-ylacetyl)-beta-D-glucose (MNXM1879; chebi:17990), C16H19NO7, charge 0, SMILES O=C(CC1=CNC2=CC=CC=C12)O[C@@H]1O[C@H](CO)[C@@H](O)[C@H](O)[C@H]1O
- Indole-3-acetyl-myo-inositol (MNXM1106759; keggC:C03868), C16H19NO7, charge 0, SMILES O=C(CC1=CNC2=C1C=CC=C2)O[C@@H]1[C@H](O)[C@@H](O)[C@H](O)[C@@H](O)[C@@H]1O
- D-glucose (MNXM1364061; chebi:4167), C6H12O6, charge 0, SMILES OC[C@H]1OC(O)[C@H](O)[C@@H](O)[C@@H]1O
EC numbers: 2.3.1.72 (indoleacetylglucose--inositol O-acyltransferase)

The same reaction in each source database:
- KEGG R04333 (indole-3-acetyl-beta-1-D-glucoside:myo-inositol indoleacetyltransferase): Indole-3-acetyl-beta-1-D-glucoside + myo-Inositol <=> D-Glucose + Indole-3-acetyl-myo-inositol
